microRNA: tgu-miR-140-3p
Species: Taeniopygia guttata
Database: miRTarBase
Content: experimentally tested microRNA to target interactions; genes are those of the organism named

Repressed targets with strong evidence (1):
- FOXP2 (forkhead box P2): Luciferase reporter assay; PMID 24133256
